Secondary Metabolites: Valine and I-leucine biosynthesis from pyruvate

Organism: Pseudomonas aeruginosa PAO1
Source: PAMDB

Proteins
3-isopropylmalate dehydratase large subunit (leuC, PA3121); 3-isopropylmalate dehydratase small subunit (leuD, PA3120); Dihydroxy-acid dehydratase (ilvD, PA0353); Ketol-acid reductoisomerase (ilvC, PA4694)

Metabolites
Coenzyme A; NADH; Carbon dioxide; Oxoglutaric acid; Water; NADP; NADPH; Pyruvic acid; (S)-2-Acetolactate; 2-Isopropylmalic acid; 3-Methyl-2-oxovaleric acid; Hydrogen Ion; L-Leucine; Ketoleucine; L-Valine; NAD; (R) 2,3-Dihydroxy-3-methylvalerate; (R)-2,3-Dihydroxy-isovalerate; 2-Isopropyl-3-oxosuccinate; 3-Isopropylmalate; Isopropylmaleate; Acetyl-CoA; L-Glutamic acid